Caption: Metabolic pathway of sausage flavor formation
Paper: The potential correlations between cell-free extracts from Rhodobacter sphaeroides grown under low-oxygen conditions and volatile organic compounds in Chinese-style sausage. Xin Nie, et al. Food Chem X. 2024 Dec 30;24(NA). PMC11612774, F7
Pathway figure: Potential correlations between cell-free extracts from Rhodobacter sphaeroides grown under low-oxygen conditions and volatile organic compounds in Chinese-style sausage
